Pathway figure: Non-linear reverse-engineering method for inferring genetic regulatory networks
Paper: A non-linear reverse-engineering method for inferring genetic regulatory networks. Siyuan Wu, et al. PeerJ. 2020;8:e9065. PMC7195839, F4
Candidate Homo sapiens genes, from OCR of the figure and alias matching: GFI1, GATA1, ETS1, LMO2, NOTCH1, LDB1, GATA2, RUNX1, TAL1
Candidate Mus musculus genes, from OCR of the figure and alias matching: Gfi1, Gata1, Ets1, Lmo2, Notch1, Ldb1, Gata2, Runx1, Tal1

Caption: The genetic regulatory networks predicted by the Extended Forward Search Algorithm with 11 genes and 38 non-linear terms (NLTs) (17 isolated NLTs excluded) after edges deletion test, which is related to the fate determination of neutrophil pathway: regulatory network for hematopoietic stem cells differentiate to granulocyte-macrophage progenitors. The network is visualized by Cytoscape software.
